# Glycolyl-D-mannosamine
KEGG compound C03521
Also called: N-Glycolyl-D-mannosamine

Properties
* Formula: C8H15NO7
* Exact mass: 237.0849
* Mol weight: 237.2072

Cross-references
* PubChem: 6329
* ChEBI: 28255
* NIKKAJI: J2.742.954H
